Regulon: sucA regulon
Species: Burkholderia glumae BGR1
Database: RegPrecise 3
Biological process: Tricarboxylic acid cycle
Regulator family: RF01070
Regulog: sucA - Burkholderia
Regulator type: RNA regulatory element
Size: 3 genes in 1 operons
Method: comparative genomics reconstruction; positions are relative to the first gene's start codon

Regulated operons:
Operon sucA-sucB-lpdA
  Element: CGCGCAATCCGCTAA... at -88 (score 79.6)
  sucA (bglu_1g19940): 2-oxoglutarate dehydrogenase E1 component (EC 1.2.4.2)
  sucB (bglu_1g19930): Dihydrolipoamide succinyltransferase component (E2) of 2-oxoglutarate dehydrogenase complex (EC 2.3.1.61)
  lpdA (bglu_1g19920): Dihydrolipoamide dehydrogenase of 2-oxoglutarate dehydrogenase (EC 1.8.1.4)
